# Calcineurin-binding protein cabin-1 (gene CABIN1, UniProt Q9Y6J0, HMDBP07489, locus 22q11.23); also called CAIN, Calcineurin inhibitor

Organism: Homo sapiens
Location: Nucleus
General function: Involved in binding
Specific function: May be required for replication-independent chromatin assembly. May serve as a negative regulator of T-cell receptor (TCR) signaling via inhibition of calcineurin. Inhibition of activated calcineurin is dependent on both PKC and calcium signals
Domains: MEF2_binding (PF09047)

## Associated metabolites
Calcium

## Gene Ontology
Function: binding

## References
PMID 10591208, PMID 17525332, PMID 9205841, PMID 9655484, PMID 14718166, PMID 12700764